Curated chemical-gene interactions, Comparative Toxicogenomics Database (part 6 of 15)
Organism: Homo sapiens

- the compound inhibits the reaction [G3BP1 protein binds to KIF18A mRNA] (PMID 32406909)
- the compound inhibits the reaction [G3BP1 protein binds to KIF18B mRNA] (PMID 32406909)
- the compound inhibits the reaction [G3BP1 protein binds to KIF1B mRNA] (PMID 32406909)
- the compound inhibits the reaction [G3BP1 protein binds to KIF1C mRNA] (PMID 32406909)
- the compound inhibits the reaction [G3BP1 protein binds to KIF20A mRNA] (PMID 32406909)
- the compound inhibits the reaction [G3BP1 protein binds to KIF20B mRNA] (PMID 32406909)
- the compound inhibits the reaction [G3BP1 protein binds to KIF23 mRNA] (PMID 32406909)
- the compound inhibits the reaction [G3BP1 protein binds to KIF2C mRNA] (PMID 32406909)
- the compound inhibits the reaction [G3BP1 protein binds to KIF3B mRNA] (PMID 32406909)
- the compound inhibits the reaction [G3BP1 protein binds to KIF3C mRNA] (PMID 32406909)
- the compound inhibits the reaction [G3BP1 protein binds to KIF4A mRNA] (PMID 32406909)
- the compound inhibits the reaction [G3BP1 protein binds to KLF11 mRNA] (PMID 32406909)
- the compound inhibits the reaction [G3BP1 protein binds to KLF12 mRNA] (PMID 32406909)
- the compound inhibits the reaction [G3BP1 protein binds to KLF3 mRNA] (PMID 32406909)
- the compound inhibits the reaction [G3BP1 protein binds to KLHL24 mRNA] (PMID 32406909)
- the compound inhibits the reaction [G3BP1 protein binds to KMT2A mRNA] (PMID 32406909)
- the compound inhibits the reaction [G3BP1 protein binds to KMT2B mRNA] (PMID 32406909)
- the compound inhibits the reaction [G3BP1 protein binds to KMT2C mRNA] (PMID 32406909)
- the compound inhibits the reaction [G3BP1 protein binds to KMT2D mRNA] (PMID 32406909)
- the compound inhibits the reaction [G3BP1 protein binds to KNL1 mRNA] (PMID 32406909)
- the compound inhibits the reaction [G3BP1 protein binds to KNTC1 mRNA] (PMID 32406909)
- the compound inhibits the reaction [G3BP1 protein binds to KRT20 mRNA] (PMID 32406909)
- the compound inhibits the reaction [G3BP1 protein binds to KSR1 mRNA] (PMID 32406909)
- the compound inhibits the reaction [G3BP1 protein binds to KSR2 mRNA] (PMID 32406909)
- the compound inhibits the reaction [G3BP1 protein binds to L2HGDH protein] (PMID 32406909)
- the compound inhibits the reaction [G3BP1 protein binds to LAMA5 mRNA] (PMID 32406909)
- the compound inhibits the reaction [G3BP1 protein binds to LANCL1 mRNA] (PMID 32406909)
- the compound inhibits the reaction [G3BP1 protein binds to LANCL1 protein] (PMID 32406909)
- the compound inhibits the reaction [G3BP1 protein binds to LARS1 mRNA] (PMID 32406909)
- the compound inhibits the reaction [G3BP1 protein binds to LARS2 mRNA] (PMID 32406909)
- the compound inhibits the reaction [G3BP1 protein binds to LATS2 mRNA] (PMID 32406909)
- the compound inhibits the reaction [G3BP1 protein binds to LDHB protein] (PMID 32406909)
- the compound inhibits the reaction [G3BP1 protein binds to LEMD3 mRNA] (PMID 32406909)
- the compound inhibits the reaction [G3BP1 protein binds to LGALS3 protein] (PMID 32406909)
- the compound inhibits the reaction [G3BP1 protein binds to LIMA1 mRNA] (PMID 32406909)
- the compound inhibits the reaction [G3BP1 protein binds to LIMD1 mRNA] (PMID 32406909)
- the compound inhibits the reaction [G3BP1 protein binds to LIMS1 mRNA] (PMID 32406909)
- the compound inhibits the reaction [G3BP1 protein binds to LIN54 mRNA] (PMID 32406909)
- the compound inhibits the reaction [G3BP1 protein binds to LIN9 mRNA] (PMID 32406909)
- the compound inhibits the reaction [G3BP1 protein binds to LLGL2 mRNA] (PMID 32406909)
- the compound inhibits the reaction [G3BP1 protein binds to LMNB1 mRNA] (PMID 32406909)
- the compound inhibits the reaction [G3BP1 protein binds to LMO7 mRNA] (PMID 32406909)
- the compound inhibits the reaction [G3BP1 protein binds to LMTK2 mRNA] (PMID 32406909)
- the compound inhibits the reaction [G3BP1 protein binds to LNX1 mRNA] (PMID 32406909)
- the compound inhibits the reaction [G3BP1 protein binds to LPIN2 mRNA] (PMID 32406909)
- the compound inhibits the reaction [G3BP1 protein binds to LRATD2 mRNA] (PMID 32406909)
- the compound inhibits the reaction [G3BP1 protein binds to LRBA mRNA] (PMID 32406909)
- the compound inhibits the reaction [G3BP1 protein binds to LRCH1 mRNA] (PMID 32406909)
- the compound inhibits the reaction [G3BP1 protein binds to LRCH3 mRNA] (PMID 32406909)
- the compound inhibits the reaction [G3BP1 protein binds to LRP1 mRNA] (PMID 32406909)
- the compound inhibits the reaction [G3BP1 protein binds to LRPPRC mRNA] (PMID 32406909)
- the compound inhibits the reaction [G3BP1 protein binds to LRRK1 mRNA] (PMID 32406909)
- the compound inhibits the reaction [G3BP1 protein binds to LSM14A mRNA] (PMID 32406909)
- the compound inhibits the reaction [G3BP1 protein binds to LSM14B mRNA] (PMID 32406909)
- the compound inhibits the reaction [G3BP1 protein binds to LTBP2 mRNA] (PMID 32406909)
- the compound inhibits the reaction [G3BP1 protein binds to LTN1 mRNA] (PMID 32406909)
- the compound inhibits the reaction [G3BP1 protein binds to LUC7L2 mRNA] (PMID 32406909)
- the compound inhibits the reaction [G3BP1 protein binds to LUZP1 mRNA] (PMID 32406909)
- the compound inhibits the reaction [G3BP1 protein binds to LYSMD3 mRNA] (PMID 32406909)
- the compound inhibits the reaction [G3BP1 protein binds to MACF1 mRNA] (PMID 32406909)
- the compound inhibits the reaction [G3BP1 protein binds to MAGI1 mRNA] (PMID 32406909)
- the compound inhibits the reaction [G3BP1 protein binds to MAN2A1 mRNA] (PMID 32406909)
- the compound inhibits the reaction [G3BP1 protein binds to MAP2K4 mRNA] (PMID 32406909)
- the compound inhibits the reaction [G3BP1 protein binds to MAP3K20 mRNA] (PMID 32406909)
- the compound inhibits the reaction [G3BP1 protein binds to MAP3K21 mRNA] (PMID 32406909)
- the compound inhibits the reaction [G3BP1 protein binds to MAP3K3 mRNA] (PMID 32406909)
- the compound inhibits the reaction [G3BP1 protein binds to MAP3K4 mRNA] (PMID 32406909)
- the compound inhibits the reaction [G3BP1 protein binds to MAP4K3 mRNA] (PMID 32406909)
- the compound inhibits the reaction [G3BP1 protein binds to MAP4K4 mRNA] (PMID 32406909)
- the compound inhibits the reaction [G3BP1 protein binds to MAPK1 mRNA] (PMID 32406909)
- the compound inhibits the reaction [G3BP1 protein binds to MAPK8IP3 mRNA] (PMID 32406909)
- the compound inhibits the reaction [G3BP1 protein binds to MAPKBP1 mRNA] (PMID 32406909)
- the compound inhibits the reaction [G3BP1 protein binds to MARCHF1 mRNA] (PMID 32406909)
- the compound inhibits the reaction [G3BP1 protein binds to MARF1 mRNA] (PMID 32406909)
- the compound inhibits the reaction [G3BP1 protein binds to MARK2P9 mRNA] (PMID 32406909)
- the compound inhibits the reaction [G3BP1 protein binds to MARK3 mRNA] (PMID 32406909)
- the compound inhibits the reaction [G3BP1 protein binds to MAST4 mRNA] (PMID 32406909)
- the compound inhibits the reaction [G3BP1 protein binds to MAU2 mRNA] (PMID 32406909)
- the compound inhibits the reaction [G3BP1 protein binds to MAVS mRNA] (PMID 32406909)
- the compound inhibits the reaction [G3BP1 protein binds to MBNL1 mRNA] (PMID 32406909)
- the compound inhibits the reaction [G3BP1 protein binds to MBP mRNA] (PMID 32406909)
- the compound inhibits the reaction [G3BP1 protein binds to MBTPS1 mRNA] (PMID 32406909)
- the compound inhibits the reaction [G3BP1 protein binds to MCM3AP mRNA] (PMID 32406909)
- the compound inhibits the reaction [G3BP1 protein binds to MCTP1 mRNA] (PMID 32406909)
- the compound inhibits the reaction [G3BP1 protein binds to MDC1 mRNA] (PMID 32406909)
- the compound inhibits the reaction [G3BP1 protein binds to MDM2 mRNA] (PMID 32406909)
- the compound inhibits the reaction [G3BP1 protein binds to MED12L mRNA] (PMID 32406909)
- the compound inhibits the reaction [G3BP1 protein binds to MED12 mRNA] (PMID 32406909)
- the compound inhibits the reaction [G3BP1 protein binds to MED13L mRNA] (PMID 32406909)
- the compound inhibits the reaction [G3BP1 protein binds to MED13 mRNA] (PMID 32406909)
- the compound inhibits the reaction [G3BP1 protein binds to MED14 mRNA] (PMID 32406909)
- the compound inhibits the reaction [G3BP1 protein binds to MED23 mRNA] (PMID 32406909)
- the compound inhibits the reaction [G3BP1 protein binds to MEF2A mRNA] (PMID 32406909)
- the compound inhibits the reaction [G3BP1 protein binds to MEF2D mRNA] (PMID 32406909)
- the compound inhibits the reaction [G3BP1 protein binds to MEGF6 mRNA] (PMID 32406909)
- the compound inhibits the reaction [G3BP1 protein binds to MERTK mRNA] (PMID 32406909)
- the compound inhibits the reaction [G3BP1 protein binds to MET mRNA] (PMID 32406909)
- the compound inhibits the reaction [G3BP1 protein binds to METTL16 mRNA] (PMID 32406909)
- the compound inhibits the reaction [G3BP1 protein binds to MGAT5 mRNA] (PMID 32406909)
- the compound inhibits the reaction [G3BP1 protein binds to MIB1 mRNA] (PMID 32406909)
- the compound inhibits the reaction [G3BP1 protein binds to MICALL1 mRNA] (PMID 32406909)
- the compound inhibits the reaction [G3BP1 protein binds to MICOS13 protein] (PMID 32406909)
- the compound inhibits the reaction [G3BP1 protein binds to MICU3 mRNA] (PMID 32406909)
- the compound inhibits the reaction [G3BP1 protein binds to MID1 mRNA] (PMID 32406909)
- the compound inhibits the reaction [G3BP1 protein binds to MIGA1 mRNA] (PMID 32406909)
- the compound inhibits the reaction [G3BP1 protein binds to MINK1 mRNA] (PMID 32406909)
- the compound inhibits the reaction [G3BP1 protein binds to MIR103A1 mRNA] (PMID 32406909)
- the compound inhibits the reaction [G3BP1 protein binds to MIS18BP1 mRNA] (PMID 32406909)
- the compound inhibits the reaction [G3BP1 protein binds to MITF mRNA] (PMID 32406909)
- the compound inhibits the reaction [G3BP1 protein binds to MKI67 mRNA] (PMID 32406909)
- the compound inhibits the reaction [G3BP1 protein binds to MOCOS mRNA] (PMID 32406909)
- the compound inhibits the reaction [G3BP1 protein binds to MORC3 mRNA] (PMID 32406909)
- the compound inhibits the reaction [G3BP1 protein binds to MOSPD2 mRNA] (PMID 32406909)
- the compound inhibits the reaction [G3BP1 protein binds to MPDZ mRNA] (PMID 32406909)
- the compound inhibits the reaction [G3BP1 protein binds to MREG mRNA] (PMID 32406909)
- the compound inhibits the reaction [G3BP1 protein binds to MRPS17 protein] (PMID 32406909)
- the compound inhibits the reaction [G3BP1 protein binds to MSANTD3-TMEFF1 mRNA] (PMID 32406909)
- the compound inhibits the reaction [G3BP1 protein binds to MSN mRNA] (PMID 32406909)
- the compound inhibits the reaction [G3BP1 protein binds to MTCL2 mRNA] (PMID 32406909)
- the compound inhibits the reaction [G3BP1 protein binds to MTHFD2L mRNA] (PMID 32406909)
- the compound inhibits the reaction [G3BP1 protein binds to MTM1 mRNA] (PMID 32406909)
- the compound inhibits the reaction [G3BP1 protein binds to MTMR2 mRNA] (PMID 32406909)
- the compound inhibits the reaction [G3BP1 protein binds to MTMR6 mRNA] (PMID 32406909)
- the compound inhibits the reaction [G3BP1 protein binds to MTMR9 mRNA] (PMID 32406909)
- the compound inhibits the reaction [G3BP1 protein binds to MTOR mRNA] (PMID 32406909)
- the compound inhibits the reaction [G3BP1 protein binds to MTR mRNA] (PMID 32406909)
- the compound inhibits the reaction [G3BP1 protein binds to MTRR mRNA] (PMID 32406909)
- the compound inhibits the reaction [G3BP1 protein binds to MXD1 mRNA] (PMID 32406909)
- the compound inhibits the reaction [G3BP1 protein binds to MYCBP2 mRNA] (PMID 32406909)
- the compound inhibits the reaction [G3BP1 protein binds to MYH10 mRNA] (PMID 32406909)
- the compound inhibits the reaction [G3BP1 protein binds to MYH14 mRNA] (PMID 32406909)
- the compound inhibits the reaction [G3BP1 protein binds to MYH3 mRNA] (PMID 32406909)
- the compound inhibits the reaction [G3BP1 protein binds to MYO10 mRNA] (PMID 32406909)
- the compound inhibits the reaction [G3BP1 protein binds to MYO1E mRNA] (PMID 32406909)
- the compound inhibits the reaction [G3BP1 protein binds to MYO5A mRNA] (PMID 32406909)
- the compound inhibits the reaction [G3BP1 protein binds to MYO5C mRNA] (PMID 32406909)
- the compound inhibits the reaction [G3BP1 protein binds to MYO9A mRNA] (PMID 32406909)
- the compound inhibits the reaction [G3BP1 protein binds to MYO9B mRNA] (PMID 32406909)
- the compound inhibits the reaction [G3BP1 protein binds to MYOF mRNA] (PMID 32406909)
- the compound inhibits the reaction [G3BP1 protein binds to MYORG mRNA] (PMID 32406909)
- the compound inhibits the reaction [G3BP1 protein binds to N4BP1 mRNA] (PMID 32406909)
- the compound inhibits the reaction [G3BP1 protein binds to NAA25 mRNA] (PMID 32406909)
- the compound inhibits the reaction [G3BP1 protein binds to NARS1 mRNA] (PMID 32406909)
- the compound inhibits the reaction [G3BP1 protein binds to NAV2 mRNA] (PMID 32406909)
- the compound inhibits the reaction [G3BP1 protein binds to NBAS mRNA] (PMID 32406909)
- the compound inhibits the reaction [G3BP1 protein binds to NBEAL1 mRNA] (PMID 32406909)
- the compound inhibits the reaction [G3BP1 protein binds to NBPF1 mRNA] (PMID 32406909)
- the compound inhibits the reaction [G3BP1 protein binds to NBR1 mRNA] (PMID 32406909)
- the compound inhibits the reaction [G3BP1 protein binds to NCAPD2 mRNA] (PMID 32406909)
- the compound inhibits the reaction [G3BP1 protein binds to NCAPD3 mRNA] (PMID 32406909)
- the compound inhibits the reaction [G3BP1 protein binds to NCAPG2 mRNA] (PMID 32406909)
- the compound inhibits the reaction [G3BP1 protein binds to NCEH1 mRNA] (PMID 32406909)
- the compound inhibits the reaction [G3BP1 protein binds to NCKAP1 mRNA] (PMID 32406909)
- the compound inhibits the reaction [G3BP1 protein binds to NCOA2 mRNA] (PMID 32406909)
- the compound inhibits the reaction [G3BP1 protein binds to NCOA3 mRNA] (PMID 32406909)
- the compound inhibits the reaction [G3BP1 protein binds to NCOA4 mRNA] (PMID 32406909)
- the compound inhibits the reaction [G3BP1 protein binds to NCOA6 mRNA] (PMID 32406909)
- the compound inhibits the reaction [G3BP1 protein binds to NCOR2 mRNA] (PMID 32406909)
- the compound inhibits the reaction [G3BP1 protein binds to NDUFS1 mRNA] (PMID 32406909)
- the compound inhibits the reaction [G3BP1 protein binds to NEDD4L mRNA] (PMID 32406909)
- the compound inhibits the reaction [G3BP1 protein binds to NEDD4 mRNA] (PMID 32406909)
- the compound inhibits the reaction [G3BP1 protein binds to NEK7 mRNA] (PMID 32406909)
- the compound inhibits the reaction [G3BP1 protein binds to NEMP1 mRNA] (PMID 32406909)
- the compound inhibits the reaction [G3BP1 protein binds to NEURL1B mRNA] (PMID 32406909)
- the compound inhibits the reaction [G3BP1 protein binds to NEURL1 mRNA] (PMID 32406909)
- the compound inhibits the reaction [G3BP1 protein binds to NF1 mRNA] (PMID 32406909)
- the compound inhibits the reaction [G3BP1 protein binds to NFATC2 mRNA] (PMID 32406909)
- the compound inhibits the reaction [G3BP1 protein binds to NFKBIZ mRNA] (PMID 32406909)
- the compound inhibits the reaction [G3BP1 protein binds to NHLRC2 mRNA] (PMID 32406909)
- the compound inhibits the reaction [G3BP1 protein binds to NMNAT2 mRNA] (PMID 32406909)
- the compound inhibits the reaction [G3BP1 protein binds to NOD1 mRNA] (PMID 32406909)
- the compound inhibits the reaction [G3BP1 protein binds to NOTCH1 mRNA] (PMID 32406909)
- the compound inhibits the reaction [G3BP1 protein binds to NOTCH2 mRNA] (PMID 32406909)
- the compound inhibits the reaction [G3BP1 protein binds to NPAS3 mRNA] (PMID 32406909)
- the compound inhibits the reaction [G3BP1 protein binds to NR1D2 mRNA] (PMID 32406909)
- the compound inhibits the reaction [G3BP1 protein binds to NR2C2 mRNA] (PMID 32406909)
- the compound inhibits the reaction [G3BP1 protein binds to NR3C1 mRNA] (PMID 32406909)
- the compound inhibits the reaction [G3BP1 protein binds to NRIP1 mRNA] (PMID 32406909)
- the compound inhibits the reaction [G3BP1 protein binds to NSD1 mRNA] (PMID 32406909)
- the compound inhibits the reaction [G3BP1 protein binds to NSD2 mRNA] (PMID 32406909)
- the compound inhibits the reaction [G3BP1 protein binds to NSF mRNA] (PMID 32406909)
- the compound inhibits the reaction [G3BP1 protein binds to NTN4 mRNA] (PMID 32406909)
- the compound inhibits the reaction [G3BP1 protein binds to NUDT21 protein] (PMID 32406909)
- the compound inhibits the reaction [G3BP1 protein binds to NUF2 mRNA] (PMID 32406909)
- the compound inhibits the reaction [G3BP1 protein binds to NUMB mRNA] (PMID 32406909)
- the compound inhibits the reaction [G3BP1 protein binds to NUP133 mRNA] (PMID 32406909)
- the compound inhibits the reaction [G3BP1 protein binds to NUP155 mRNA] (PMID 32406909)
- the compound inhibits the reaction [G3BP1 protein binds to NUP160 mRNA] (PMID 32406909)
- the compound inhibits the reaction [G3BP1 protein binds to NUP188 mRNA] (PMID 32406909)
- the compound inhibits the reaction [G3BP1 protein binds to NUP205 mRNA] (PMID 32406909)
- the compound inhibits the reaction [G3BP1 protein binds to NUP58 mRNA] (PMID 32406909)
- the compound inhibits the reaction [G3BP1 protein binds to NUP93 mRNA] (PMID 32406909)
- the compound inhibits the reaction [G3BP1 protein binds to NUP98 mRNA] (PMID 32406909)
- the compound inhibits the reaction [G3BP1 protein binds to OAS3 mRNA] (PMID 32406909)
- the compound inhibits the reaction [G3BP1 protein binds to OBSCN mRNA] (PMID 32406909)
- the compound inhibits the reaction [G3BP1 protein binds to OPA1 mRNA] (PMID 32406909)
- the compound inhibits the reaction [G3BP1 protein binds to OPHN1 mRNA] (PMID 32406909)
- the compound inhibits the reaction [G3BP1 protein binds to OSBPL10 mRNA] (PMID 32406909)
- the compound inhibits the reaction [G3BP1 protein binds to OSBPL8 mRNA] (PMID 32406909)
- the compound inhibits the reaction [G3BP1 protein binds to OSGEPL1 mRNA] (PMID 32406909)
- the compound inhibits the reaction [G3BP1 protein binds to OTUD7B mRNA] (PMID 32406909)
- the compound inhibits the reaction [G3BP1 protein binds to OXSR1 mRNA] (PMID 32406909)
- the compound inhibits the reaction [G3BP1 protein binds to PACS1 mRNA] (PMID 32406909)
- the compound inhibits the reaction [G3BP1 protein binds to PADI2 mRNA] (PMID 32406909)
- the compound inhibits the reaction [G3BP1 protein binds to PALM2AKAP2 mRNA] (PMID 32406909)
- the compound inhibits the reaction [G3BP1 protein binds to PALM2AKAP2 protein] (PMID 32406909)
- the compound inhibits the reaction [G3BP1 protein binds to PALS1 mRNA] (PMID 32406909)
- the compound inhibits the reaction [G3BP1 protein binds to PAPOLG mRNA] (PMID 32406909)
- the compound inhibits the reaction [G3BP1 protein binds to PAPSS1 mRNA] (PMID 32406909)
- the compound inhibits the reaction [G3BP1 protein binds to PAPSS2 mRNA] (PMID 32406909)
- the compound inhibits the reaction [G3BP1 protein binds to PARD3 mRNA] (PMID 32406909)
- the compound inhibits the reaction [G3BP1 protein binds to PARP4 mRNA] (PMID 32406909)
- the compound inhibits the reaction [G3BP1 protein binds to PARP9 protein] (PMID 32406909)
- the compound inhibits the reaction [G3BP1 protein binds to PAX6 mRNA] (PMID 32406909)
- the compound inhibits the reaction [G3BP1 protein binds to PCBP1 protein] (PMID 32406909)
- the compound inhibits the reaction [G3BP1 protein binds to PCBP2 protein] (PMID 32406909)
- the compound inhibits the reaction [G3BP1 protein binds to PCCA mRNA] (PMID 32406909)
- the compound inhibits the reaction [G3BP1 protein binds to PCGF3 mRNA] (PMID 32406909)
- the compound inhibits the reaction [G3BP1 protein binds to PCM1 mRNA] (PMID 32406909)
- the compound inhibits the reaction [G3BP1 protein binds to PCNT mRNA] (PMID 32406909)
- the compound inhibits the reaction [G3BP1 protein binds to PCNX1 mRNA] (PMID 32406909)
- the compound inhibits the reaction [G3BP1 protein binds to PDCD4 mRNA] (PMID 32406909)
- the compound inhibits the reaction [G3BP1 protein binds to PDCD6 protein] (PMID 32406909)
- the compound inhibits the reaction [G3BP1 protein binds to PDHA1 protein] (PMID 32406909)
- the compound inhibits the reaction [G3BP1 protein binds to PDIA4 protein] (PMID 32406909)
- the compound inhibits the reaction [G3BP1 protein binds to PDPK1 mRNA] (PMID 32406909)
- the compound inhibits the reaction [G3BP1 protein binds to PDPR mRNA] (PMID 32406909)
- the compound inhibits the reaction [G3BP1 protein binds to PDS5A mRNA] (PMID 32406909)
- the compound inhibits the reaction [G3BP1 protein binds to PDZD2 mRNA] (PMID 32406909)
- the compound inhibits the reaction [G3BP1 protein binds to PDZD8 mRNA] (PMID 32406909)
- the compound inhibits the reaction [G3BP1 protein binds to PEAR1 mRNA] (PMID 32406909)
- the compound inhibits the reaction [G3BP1 protein binds to PECAM1 mRNA] (PMID 32406909)
- the compound inhibits the reaction [G3BP1 protein binds to PER3 mRNA] (PMID 32406909)
- the compound inhibits the reaction [G3BP1 protein binds to PEX5L mRNA] (PMID 32406909)
- the compound inhibits the reaction [G3BP1 protein binds to PFAS mRNA] (PMID 32406909)
- the compound inhibits the reaction [G3BP1 protein binds to PFKFB2 mRNA] (PMID 32406909)
- the compound inhibits the reaction [G3BP1 protein binds to PHACTR2 mRNA] (PMID 32406909)
- the compound inhibits the reaction [G3BP1 protein binds to PHACTR4 mRNA] (PMID 32406909)
- the compound inhibits the reaction [G3BP1 protein binds to PHC3 mRNA] (PMID 32406909)
- the compound inhibits the reaction [G3BP1 protein binds to PHF20 mRNA] (PMID 32406909)
- the compound inhibits the reaction [G3BP1 protein binds to PHF2 mRNA] (PMID 32406909)
- the compound inhibits the reaction [G3BP1 protein binds to PHF3 mRNA] (PMID 32406909)
- the compound inhibits the reaction [G3BP1 protein binds to PHF6 mRNA] (PMID 32406909)
- the compound inhibits the reaction [G3BP1 protein binds to PHF8 mRNA] (PMID 32406909)
- the compound inhibits the reaction [G3BP1 protein binds to PHIP mRNA] (PMID 32406909)
- the compound inhibits the reaction [G3BP1 protein binds to PHKB mRNA] (PMID 32406909)
- the compound inhibits the reaction [G3BP1 protein binds to PHLPP1 mRNA] (PMID 32406909)
- the compound inhibits the reaction [G3BP1 protein binds to PHLPP2 mRNA] (PMID 32406909)
- the compound inhibits the reaction [G3BP1 protein binds to PHTF2 mRNA] (PMID 32406909)
- the compound inhibits the reaction [G3BP1 protein binds to PI15 mRNA] (PMID 32406909)
- the compound inhibits the reaction [G3BP1 protein binds to PI4KA mRNA] (PMID 32406909)
- the compound inhibits the reaction [G3BP1 protein binds to PIEZO1 mRNA] (PMID 32406909)
- the compound inhibits the reaction [G3BP1 protein binds to PIK3C2A mRNA] (PMID 32406909)
- the compound inhibits the reaction [G3BP1 protein binds to PIK3CB mRNA] (PMID 32406909)
- the compound inhibits the reaction [G3BP1 protein binds to PIK3R1 mRNA] (PMID 32406909)
- the compound inhibits the reaction [G3BP1 protein binds to PIKFYVE mRNA] (PMID 32406909)
- the compound inhibits the reaction [G3BP1 protein binds to PITPNM1 mRNA] (PMID 32406909)
- the compound inhibits the reaction [G3BP1 protein binds to PJA2 mRNA] (PMID 32406909)
- the compound inhibits the reaction [G3BP1 protein binds to PKD1 mRNA] (PMID 32406909)
- the compound inhibits the reaction [G3BP1 protein binds to PKD1P1 mRNA] (PMID 32406909)
- the compound inhibits the reaction [G3BP1 protein binds to PKM protein] (PMID 32406909)
- the compound inhibits the reaction [G3BP1 protein binds to PKN2 mRNA] (PMID 32406909)
- the compound inhibits the reaction [G3BP1 protein binds to PLB1 mRNA] (PMID 32406909)
- the compound inhibits the reaction [G3BP1 protein binds to PLCB1 mRNA] (PMID 32406909)
- the compound inhibits the reaction [G3BP1 protein binds to PLCB3 mRNA] (PMID 32406909)
- the compound inhibits the reaction [G3BP1 protein binds to PLCB4 mRNA] (PMID 32406909)
- the compound inhibits the reaction [G3BP1 protein binds to PLCD1 mRNA] (PMID 32406909)
- the compound inhibits the reaction [G3BP1 protein binds to PLCG2 mRNA] (PMID 32406909)
- the compound inhibits the reaction [G3BP1 protein binds to PLCH2 mRNA] (PMID 32406909)
- the compound inhibits the reaction [G3BP1 protein binds to PLCXD3 mRNA] (PMID 32406909)
- the compound inhibits the reaction [G3BP1 protein binds to PLD2 mRNA] (PMID 32406909)
- the compound inhibits the reaction [G3BP1 protein binds to PLEC mRNA] (PMID 32406909)
- the compound inhibits the reaction [G3BP1 protein binds to PLEKHA5 mRNA] (PMID 32406909)
- the compound inhibits the reaction [G3BP1 protein binds to PLEKHA6 mRNA] (PMID 32406909)
- the compound inhibits the reaction [G3BP1 protein binds to PLEKHM3 mRNA] (PMID 32406909)
- the compound inhibits the reaction [G3BP1 protein binds to PLK1 mRNA] (PMID 32406909)
- the compound inhibits the reaction [G3BP1 protein binds to PLS3 mRNA] (PMID 32406909)
- the compound inhibits the reaction [G3BP1 protein binds to PLSCR4 mRNA] (PMID 32406909)
- the compound inhibits the reaction [G3BP1 protein binds to PLXNA3 mRNA] (PMID 32406909)
- the compound inhibits the reaction [G3BP1 protein binds to PLXNB1 mRNA] (PMID 32406909)
- the compound inhibits the reaction [G3BP1 protein binds to PLXND1 mRNA] (PMID 32406909)
- the compound inhibits the reaction [G3BP1 protein binds to PMFBP1 mRNA] (PMID 32406909)
- the compound inhibits the reaction [G3BP1 protein binds to PMS2CL mRNA] (PMID 32406909)
- the compound inhibits the reaction [G3BP1 protein binds to PNPLA6 protein] (PMID 32406909)
- the compound inhibits the reaction [G3BP1 protein binds to PODXL mRNA] (PMID 32406909)
- the compound inhibits the reaction [G3BP1 protein binds to POGK mRNA] (PMID 32406909)
- the compound inhibits the reaction [G3BP1 protein binds to POGZ mRNA] (PMID 32406909)
- the compound inhibits the reaction [G3BP1 protein binds to POLA1 mRNA] (PMID 32406909)
- the compound inhibits the reaction [G3BP1 protein binds to POLD3 mRNA] (PMID 32406909)
- the compound inhibits the reaction [G3BP1 protein binds to POLE mRNA] (PMID 32406909)
- the compound inhibits the reaction [G3BP1 protein binds to POLG mRNA] (PMID 32406909)
- the compound inhibits the reaction [G3BP1 protein binds to POLQ mRNA] (PMID 32406909)
- the compound inhibits the reaction [G3BP1 protein binds to POLR3A mRNA] (PMID 32406909)
- the compound inhibits the reaction [G3BP1 protein binds to POU2F1 mRNA] (PMID 32406909)
- the compound inhibits the reaction [G3BP1 protein binds to PPARA mRNA] (PMID 32406909)
- the compound inhibits the reaction [G3BP1 protein binds to PPFIA1 mRNA] (PMID 32406909)
- the compound inhibits the reaction [G3BP1 protein binds to PPFIA4 mRNA] (PMID 32406909)
- the compound inhibits the reaction [G3BP1 protein binds to PPFIBP1 mRNA] (PMID 32406909)
- the compound inhibits the reaction [G3BP1 protein binds to PPIP5K2 mRNA] (PMID 32406909)
- the compound inhibits the reaction [G3BP1 protein binds to PPL mRNA] (PMID 32406909)
- the compound inhibits the reaction [G3BP1 protein binds to PPM1H mRNA] (PMID 32406909)
- the compound inhibits the reaction [G3BP1 protein binds to PPP1R12C mRNA] (PMID 32406909)
- the compound inhibits the reaction [G3BP1 protein binds to PPP1R13B mRNA] (PMID 32406909)
- the compound inhibits the reaction [G3BP1 protein binds to PPP1R8 mRNA] (PMID 32406909)
- the compound inhibits the reaction [G3BP1 protein binds to PPP2R3A mRNA] (PMID 32406909)
- the compound inhibits the reaction [G3BP1 protein binds to PPP2R5A mRNA] (PMID 32406909)
- the compound inhibits the reaction [G3BP1 protein binds to PPP4R1L mRNA] (PMID 32406909)
- the compound inhibits the reaction [G3BP1 protein binds to PPP4R1 mRNA] (PMID 32406909)
- the compound inhibits the reaction [G3BP1 protein binds to PPP4R2 mRNA] (PMID 32406909)
- the compound inhibits the reaction [G3BP1 protein binds to PPP4R3A mRNA] (PMID 32406909)
- the compound inhibits the reaction [G3BP1 protein binds to PPP6R3 mRNA] (PMID 32406909)
- the compound inhibits the reaction [G3BP1 protein binds to PPTC7 mRNA] (PMID 32406909)
- the compound inhibits the reaction [G3BP1 protein binds to PRC1 mRNA] (PMID 32406909)
- the compound inhibits the reaction [G3BP1 protein binds to PRDX3 protein] (PMID 32406909)
- the compound inhibits the reaction [G3BP1 protein binds to PRICKLE4 mRNA] (PMID 32406909)
- the compound inhibits the reaction [G3BP1 protein binds to PRKAA1 mRNA] (PMID 32406909)
- the compound inhibits the reaction [G3BP1 protein binds to PRKCI mRNA] (PMID 32406909)
- the compound inhibits the reaction [G3BP1 protein binds to PRKDC mRNA] (PMID 32406909)
- the compound inhibits the reaction [G3BP1 protein binds to PRP4K mRNA] (PMID 32406909)
- the compound inhibits the reaction [G3BP1 protein binds to PRPF19 protein] (PMID 32406909)
- the compound inhibits the reaction [G3BP1 protein binds to PRPF8 mRNA] (PMID 32406909)
- the compound inhibits the reaction [G3BP1 protein binds to PRRC2B mRNA] (PMID 32406909)
- the compound inhibits the reaction [G3BP1 protein binds to PSD3 mRNA] (PMID 32406909)
- the compound inhibits the reaction [G3BP1 protein binds to PSME1 protein] (PMID 32406909)
- the compound inhibits the reaction [G3BP1 protein binds to PSME3 protein] (PMID 32406909)
- the compound inhibits the reaction [G3BP1 protein binds to PSME4 mRNA] (PMID 32406909)
- the compound inhibits the reaction [G3BP1 protein binds to PTK2 mRNA] (PMID 32406909)
- the compound inhibits the reaction [G3BP1 protein binds to PTPN11 mRNA] (PMID 32406909)
- the compound inhibits the reaction [G3BP1 protein binds to PTPN11 protein] (PMID 32406909)
- the compound inhibits the reaction [G3BP1 protein binds to PTPN13 mRNA] (PMID 32406909)
- the compound inhibits the reaction [G3BP1 protein binds to PTPN14 mRNA] (PMID 32406909)
- the compound inhibits the reaction [G3BP1 protein binds to PTPN21 mRNA] (PMID 32406909)
- the compound inhibits the reaction [G3BP1 protein binds to PTPRF mRNA] (PMID 32406909)
- the compound inhibits the reaction [G3BP1 protein binds to PTPRK mRNA] (PMID 32406909)
- the compound inhibits the reaction [G3BP1 protein binds to PTPRM mRNA] (PMID 32406909)

Compound: arsenite (MeSH C015001)
